sulfate transporter 1, high-affinity
KEGG ortholog K17470
Symbol: SULTR1

Functional classification:
* KEGG Orthology (KO) > Brite Hierarchies > Protein families: signaling and cellular processes > Transporters
* Transporters > Other transporters > Electrochemical potential-driven transporters

Genes in model organisms:
* Arabidopsis thaliana (thale cress): SULTR1;3, SULTR1;2, SULTR1;1
* Oryza sativa japonica (Japanese rice): 4331935, 4331937, 4345528

Cross-references:
* TC: 2.A.53.1

References:
* Pilsyk S and Paszewski A. Sulfate permeasesphylogenetic diversity of sulfate transport. Acta Biochim Pol 56:375-84 (2009) PMID:19724780
* Takahashi H et al. The roles of three functional sulphate transporters involved in uptake and translocation of sulphate in Arabidopsis thaliana. Plant J 23:171-82 (2000) PMID:10929111
* Yoshimoto N et al. Two distinct high-affinity sulfate transporters with different inducibilities mediate uptake of sulfate in Arabidopsis roots. Plant J 29:465-73 (2002) PMID:11846879
